Metabolite levels were more affected by genotype than diet
Enhancing cardiac glycolysis causes an increase in PDK4 content in response to short-term high-fat diet. Maria F. Newhardt, et al. J Biol Chem. 2019 Nov 8;294(45):16831-16845. PMC6851294, Figure 4

Metabolite levels were more affected by genotype than diet. Pathway heat map of metabolites measured in total heart homogenates of WT and GlycoHi fed short-term low-fat (LF) or high-fat (HF) diet. The relative content of primary metabolites is represented by the false color heat map of the -fold changes between diet and genotype conditions. A, effect of diet on the metabolite profile of WT and GlycoHi mice. B, genotypic effect on the metabolite profile of WT and GlycoHi mice. Data are -fold change of means in log10 scale. Dashed arrows, indirect reactions.

Text mining of the figure suggests these Homo sapiens genes: TYR
